Complex: Sodium:potassium-exchanging ATPase complex, FXYD6 variant
Organism: Homo sapiens
Complex Portal accession: CPX-8144
Also called: Na+/K+ pump; Na(+)/K(+) pump; Na(+)/K(+)-exchanging ATPase complex; sodium:potassium ATPase pump; Na(+)/K(+) ATPase alpha-beta-gamma complex; sodium:potassium ATPase alpha-beta-gamma complex; sodium:potassium pump; Na+/K+ ATPase alpha-beta-gamma complex; Na(+)/K(+)-ATPase pump; Na+/K+-exchanging ATPase complex; Na+/K+-ATPase pump
Assembly: Heterotrimer

An ATPase-dependent transmembrane transport complex capable of generating electrochemical gradients by exchanging three intracellular sodium ions for two extracellular potassium ions during each cycle of ATP hydrolysis. Na+/K+ pumps can also generate an inward current of protons. Each transport cycle comprises a sequence of conformational transitions that permit extracellular K+ ions to access the binding sites in phosphorylated pumps and cytoplasmic Na+ ions to access the sites after dephosphorylation . Binding of the third Na+ ion triggers autophosphorylation, and binding of the second K+ ion prompts auto-dephosphorylation. This coupling of alternating ion access to ATP hydrolysis ensures forward, energetically uphill, progress of the Na+/K+ transport cycle. The larger pumped Na+ efflux than K+ influx constitutes outward current, a direction tending to make the membrane potential more negative. However, because each step in the cycle is reversible , if the normally transported intracellular Na+ and extracellular K+ are both scarce, the cycle can run backward, thus synthesizing ATP and generating inward, depolarizing current. Variants containing ATP1A1-ATP1B1 appear to be most widely expressed.

Properties: The alpha subunit contains the Na+, K+ and ATP binding sites. The beta subunit is required for routing of the alpha subunit to the plasma membrane and for occlusion of the K+ ions. The gamma subunit regulates the pumping activity in a tissue- and isoform-specific way.

Gene Ontology: hydrogen ion transmembrane transporter activity (GO:0015078); sodium:potassium-exchanging ATPase complex (GO:0005890); cellular sodium ion homeostasis (GO:0006883); potassium ion import across plasma membrane (GO:1990573); sodium ion export from cell (GO:0036376); establishment or maintenance of transmembrane electrochemical gradient (GO:0010248); hydrogen ion transmembrane transport (GO:1902600); cellular potassium ion homeostasis (GO:0030007); sodium:potassium-exchanging ATPase activity (GO:0005391); ATP binding (GO:0005524); potassium ion binding (GO:0030955); sodium ion binding (GO:0031402); proton binding (GO:1901691)

Components:
1. ATP1A1 (Sodium/potassium-transporting ATPase subunit alpha-1, UniProt P05023), 1 copy
2. ATP1B1 (Sodium/potassium-transporting ATPase subunit beta-1, UniProt P05026), 1 copy
3. FXYD6 (FXYD domain-containing ion transport regulator 6, UniProt Q9H0Q3), 1 copy

Ligands: Mg2+ (CHEBI:18420); Rb+ (CHEBI:49847); K+ (CHEBI:29103); Na+ (CHEBI:29101); ATP (CHEBI:15422)
EC: 7.2.2.13
Rhea reactions: RHEA:18353
Reactome: R-HSA-936770
Evidence: biological system reconstruction evidence based on paralogy evidence used in manual assertion (ECO:0005546)
References: PMID 25772291, PMID 19542013, PMID 36926029, PMID 18075585, PMID 21228272